ANKRD10 (Homo sapiens): relations recorded in Comparative Toxicogenomics Database

ANKRD10 is affected by (-)-demecolcine [PMID 23649840]; (-)-epigallocatechin 3-gallate [PMID 22079256]; 17beta-estradiol [PMID 31614463]; 5-aza-2'-deoxycytidine [PMID 21095227]; Arsenic [PMID 18414638]; N(alpha)-methyl-L-tryptophan [PMID 31054353]; N-methyl-4-phenylpyridinium [PMID 24810058]; Resveratrol [PMID 23557933]; all-trans-retinoic acid [PMID 33167477]; benzo[a]pyrene [PMID 19770486, 20106945, 21632981, 22228805]; benzo[a]pyrene diol epoxide I [PMID 20018196]; bisphenol A [PMID 28505145, 31601247]; butanal [PMID 26079696]; carbamazepine [PMID 25979313]; crocidolite asbestos [PMID 18687144]; crotonaldehyde [PMID 20471460]; cyclosporin A [PMID 19770486, 25562108]; doxorubicin [PMID 29803840]; entinostat [PMID 27188386]; etoposide [PMID 21527772]; fulvestrant [PMID 31601247]; leflunomide [PMID 28988120]; melphalan [PMID 22363485]; mercury dichloride [PMID 27188386]; methylmercury chloride [PMID 23179753, 27188386, 28001369].
ANKRD10 is affected by mifepristone [PMID 17584828]; mono(2-ethyl-5-oxohexyl) phthalate [PMID 34478338]; picoxystrobin [PMID 33512557]; potassium chromate [PMID 22079256]; quercetin [PMID 21632981]; temozolomide [PMID 31758290]; tert-butyl hydroperoxide [PMID 15336504]; thapsigargin [PMID 29453283]; thimerosal [PMID 27188386]; urethane [PMID 28818685]; valproic acid [PMID 23179753, 25979313, 27188386, 29154799]; zoledronic acid [PMID 20977926].